Complex: phosphatidylinositol (PtdIns) 3-kinase complex (functions in CPY sorting)
Organism: Saccharomyces cerevisiae S288C
Source: CYC2008 curated catalogue

Subunits:
- VPS15
- VPS30
- VPS34
- VPS38

Method: Affinity Capture-Western,Affinity Capture-MS
References: PMID 11157979